Organism: Neurospora crassa (strain ATCC 24698 / 74-OR23-1A / CBS 708.71 / DSM 1257 / FGSC 987)

Member: Putative serine hydroxymethyltransferase, mitochondrial, gene cbs-2, UniProt Q7S5N8, EC 2.1.2.1
  (6R)-5,10-methylene-5,6,7,8-tetrahydrofolate + glycine + H2O = (6S)-5,6,7,8-tetrahydrofolate + L-serine [RHEA:15481]
  Cofactors: pyridoxal 5'-phosphate
  Location: Mitochondrion
Member: Serine hydroxymethyltransferase, cytosolic, gene for, UniProt P34898, EC 2.1.2.1
  (6R)-5,10-methylene-5,6,7,8-tetrahydrofolate + glycine + H2O = (6S)-5,6,7,8-tetrahydrofolate + L-serine [RHEA:15481]
  Cofactors: pyridoxal 5'-phosphate
  Location: Cytoplasm

Pathway: tetrahydrofolate interconversion (one-carbon metabolism) in Neurospora crassa (strain ATCC 24698 / 74-OR23-1A / CBS 708.71 / DSM 1257 / FGSC 987).
